MRE11/RAD50/NBS1
Type: complex
Organism: Homo sapiens
Identifier: SIGNOR-C147
Members: NBN, MRE11, RAD50

Targets:
- MRE11/RAD50/NBS1 (complex) up-regulates DNA_repair (phenotype) (indirect). PMID 17713585
- MRE11/RAD50/NBS1 (complex) up-regulates Mitotic_checkpoint (phenotype) (indirect). PMID 17713585
- MRE11/RAD50/NBS1 (complex) is a component of BRCA1-C complex (complex). PMID 25400280
- MRE11/RAD50/NBS1 (complex) up-regulates the activity of UFL1 by relocalization. PMID 30886146